Relations of Homo sapiens PEG10 in Comparative Toxicogenomics Database, through Pathway Commons
This database curates links between chemicals and genes. Its gene-to-gene pairs are inferred by rule, often only because both genes are linked to the same chemical, so the cited papers may not show a direct effect.

PEG10 has its expression controlled by NAT10 [PMID 35877022]; NOG [PMID 27188386]; PPARA [PMID 19710929]; TGFB1 [PMID 30165855].
PEG10 is affected by 1-fluoro-2,4-dinitrobenzene [PMID 23999411]; 17alpha-ethynylestradiol [PMID 20170705, 26865667]; 17beta-estradiol [PMID 20106945, 23019147, 30165855]; 2,2',4,4'-Tetrabromodiphenyl ether [PMID 31675489]; 2,3,7,8-tetrachlorodibenzodioxine [PMID 20106945, 21296121, 21632981, 26238291, 26290441]; 3,3',5-triiodo-L-thyronine [PMID 23397585]; 4,4'-sulfonyldiphenol [PMID 30951980, 34831106]; 4-(ethoxymethylene)-2-phenyloxazol-5-one [PMID 23999411]; 5-aza-2'-deoxycytidine [PMID 17145863]; 8-Br-cAMP [PMID 20147733]; FR900359 [PMID 37730182]; N(alpha)-methyl-L-tryptophan [PMID 31054353]; O-methyleugenol [PMID 32234424]; acrolein [PMID 32699268]; all-trans-retinoic acid [PMID 16249480]; alpha-pinene [PMID 32699268]; antimycin A [PMID 33512557]; aristolochic acid A [PMID 33212167]; azathioprine [PMID 22623647]; azoxystrobin [PMID 33512557]; belinostat [PMID 19606018]; benzo[a]pyrene [PMID 20106945, 21632981, 22316170, 26238291, 27901495, 33278487]; bis(2-ethylhexyl) phthalate [PMID 31163220]; bisphenol A [PMID 20170705, 30903817, 34585602, 34831106]; bisphenol F [PMID 34831106].
PEG10 is affected by butan-1-ol [PMID 29432896]; butanal [PMID 26079696]; cadmium atom [PMID 35301059]; cobalt dichloride [PMID 19376846]; copper(II) chloride [PMID 17211630]; copper(II) sulfate [PMID 19549813]; cyclosporin A [PMID 20106945, 25562108, 27989131]; deguelin [PMID 33512557]; diallyl disulfide [PMID 36758788]; diazinon [PMID 22964155]; dicrotophos [PMID 28302478]; dorsomorphin [PMID 27188386]; doxorubicin [PMID 29803840]; ethanol [PMID 29432896, 31059573]; ethyl methanesulfonate [PMID 23649840]; fenpyroximate [PMID 33512557]; formaldehyde [PMID 23649840]; geldanamycin [PMID 26705709]; genistein [PMID 23019147, 26865667]; ivermectin [PMID 32959892]; leflunomide [PMID 28988120]; malathion [PMID 37047231]; methyl methanesulfonate [PMID 23649840]; methylmercury chloride [PMID 26272509, 27188386]; nickel atom [PMID 25583101].
PEG10 is affected by nickel sulfate [PMID 22714537]; ozone [PMID 32699268]; paracetamol [PMID 21420995, 29067470]; perfluorooctanoic acid [PMID 26879310]; picoxystrobin [PMID 33512557]; pioglitazone [PMID 30031879]; pirinixic acid [PMID 19710929]; potassium chromate [PMID 22714537]; progesterone [PMID 18070364, 21795739]; pyrimidifen [PMID 33512557]; quercetin [PMID 21632981]; ribonucleotide; rotenone [PMID 33512557]; silicon dioxide [PMID 25351596]; silver molecular entity [PMID 29703973]; sodium arsenite [PMID 29301061, 34032870, 36209798]; sulforaphane [PMID 31838189]; tebufenpyrad [PMID 33512557]; tert-butyl hydroperoxide [PMID 15336504]; testosterone [PMID 33359661]; thifluzamide [PMID 33512557]; trichostatin A [PMID 28542535]; triclosan [PMID 30510588, 34523531]; troglitazone [PMID 25572481]; valproic acid [PMID 19101580, 23179753, 25716160, 25979313, 28001369, 29154799].
PEG10 is affected by volatile organic compound [PMID 32699268]; vorinostat [PMID 26272509].